Pathway figure: PSN-induced activation of the p53 signalling pathway and its crosstalk with mTOR, PI3K/AKT, NF-kB, and MAPK pathways (Created in BioRender
Paper: Nanotoxicity of Porous Silica Nanoparticles: Physicochemical Properties and Mechanistic Cellular Endpoints. Trisha Patel, et al. Nanomaterials (Basel). 2025 Dec;15(23). PMC12693477, F3
Possible Homo sapiens genes, matched automatically to the figure's text: ATR, ATM, BCL2, BAX, BAD, MDM2, DRAM1, CDK2, CDK4, TSC1, MTOR, TSC2

Caption: PSN-induced activation of the p53 signalling pathway and its crosstalk with mTOR, PI3K/AKT, NF-kB, and MAPK pathways (Created in BioRender. Patel, T. (2025) https://BioRender.com/dwxczus). This schematic diagram illustrates the potential p53 signalling pathway in response to PSN-induced oxidative stress and DNA damage. Oxidative stress from PSNs activates JNK and p38 MAPK pathways, which phosphorylate p53, enhancing its transcriptional activity. Simultaneously, DNA damage triggers ATM/ATR kinases, leading to CHK1/CHK2 phosphorylation and p53 stabilization. Once activated, p53 regulates multiple cellular outcomes, including cell cycle arrest, apoptosis, senescence, and DNA repair. Cell cycle arrest occurs through p21 (CDKN1A) upregulation, which inhibits CDK2, and Cyclin E, preventing G1/S transition. DNA damage activates p16INK4a/RB pathway, while p53-induced DNA repair is facilitated via DRAM-1-mediated lysosomal activation. If the damage is irreparable, p53 induces apoptosis by upregulating pro-apoptotic genes (NOXA, BAD, PUMA, BAX, and BAK), leading to MOMP, cytochrome c release, and activation of caspase 9 and caspase 3. Additionally, p53 interacts with mTOR signalling, where Sestrin 2 activates AMPK, inhibiting mTOR (via TSC1/2) and autophagy. The PI3K/AKT pathway antagonizes p53 by activating MDM2, leading to p53 degradation, while also promoting cell survival and proliferation. Furthermore, AKT activation stimulates NF-kB, enhancing inflammatory responses and counteracting p53-mediated apoptosis. This intricate interplay between p53 and other pathways determines cellular fate, balancing repair, survival, or cell death in response to PSN exposure
